Milatuzumab (USAN)
KEGG drug D08944

## Properties
Formula: C6518H10066N1758O2020S40
Exact mass: 146566.7813
Mol weight: 146656.91
Type: Monoclonal antibody

## Efficacy
Antineoplastic, Anti-CD74 antibody

## Targets
CD74

## Classification
Target-based classification of drugs > Cell surface molecules and ligands > Other cell surface molecules > CD molecules > CD74

## Comment
Treatment of multiple myeloma and other hematological malignancies

## Cross-references
CAS: 899796-83-9
PubChem: 96025627
